1,4-naphthoquinone
Rattus norvegicus, Comparative Toxicogenomics Database, MeSH C035342

1,4-naphthoquinone results in decreased activity of protein:
- Dhodh (PMID 10658902)
